hsa-miR-212-3p
Mus musculus, miRTarBase

Content: experimentally tested microRNA to target interactions; genes are those of the organism named

Weak evidence from HITS-CLIP聽, PMID 24038734 (1):
- Vmp1 (vacuole membrane protein 1)
